alpha-D-GalNAc-(1->3)-alpha-D-GlcNAc-PP-Und (cpd47298) in ModelSEED biochemistry

formula C71H116N2O17P2, charge -2, mass 1331.648; SMILES CC(=O)N[C@H]1[C@@H](O[C@H]2[C@H](O)[C@@H](CO)O[C@H](OP(=O)([O-])OP(=O)([O-])OC/C=C(/C)CC/C=C(/C)CC/C=C(/C)CC/C=C(/C)CC/C=C(/C)CC/C=C(/C)CC/C=C(/C)CC/C=C(/C)CC/C=C(/C)CC/C=C(/C)CCC=C(C)C)[C@@H]2NC(C)=O)O[C@H](CO)[C@H](O)[C@@H]1O; InChIKey SGCLPRBYAHBRPD-BUQHFATNSA-L

Synonyms: N-acetyl-alpha-D-galactosaminyl-(1->3)-N-acetyl-alpha-D-glucosaminyl-diphospho-ditrans,octacis-undecaprenol; alpha-D-GalNAc-(1->3)-alpha-D-GlcNAc-PP-undecaprenol

MetaCyc CPD-23792

Formed in:
- Undecaprenyl diphospho N-acetyl-glucosamine + UDP-GalNAc <=> UDP + H+ + alpha-D-GalNAc-(1->3)-alpha-D-GlcNAc-PP-Und (rxn60095)
Consumed in:
- UDP-D-galactopyranose + alpha-D-GalNAc-(1->3)-alpha-D-GlcNAc-PP-Und <=> UDP + H+ + beta-D-Gal-(1->3)-alpha-D-GalNAc-(1->3)-alpha-D-GlcNAc-PP-Und (rxn57149)
- UDP-glucose + alpha-D-GalNAc-(1->3)-alpha-D-GlcNAc-PP-Und <=> UDP + H+ + alpha-D-Glc-(1->4)-alpha-D-GalNAc-(1->3)-alpha-D-GlcNAc-PP-undecaprenol (rxn58666)
- an NDP-D-ribose + alpha-D-GalNAc-(1->3)-alpha-D-GlcNAc-PP-Und <=> Nucleoside-Diphosphates + beta-D-Ribf-(1->4)-alpha-D-GalNAc-(1->3)-alpha-D-GlcNAc-PP-Und (rxn59032)